Relations of Homo sapiens warfarin in Comparative Toxicogenomics Database, through Pathway Commons

warfarin is used to produce 4-hydroxy-3-(2-hydroxy-3-oxo-1-phenylbutyl)-2H-chromen-2-one; 4-hydroxy-3-[1-(4-hydroxyphenyl)-3-oxobutyl]-2H-chromen-2-one; 7-Hydroxywarfarin.